pathway: Porphyrin and chlorophyll metabolism

ModelSEED model template for mycobacteria. Each reaction is followed by the functional roles that bring it into a model.

2 5-Aminolevulinate => 2 H2O + H+ + Porphobilinogen (rxn00029; conditional)
  requires: Porphobilinogen synthase (EC 4.2.1.24)
H2O + 4 Porphobilinogen => 4 NH3 + Hydroxymethylbilane (rxn00060; conditional)
  requires: Porphobilinogen deaminase (EC 2.5.1.61)
Hydroxymethylbilane <=> H2O + UroporphyrinogenIII (rxn02264; conditional)
  requires: Uroporphyrinogen-III synthase (EC 4.2.1.75)
2 S-Adenosyl-L-methionine + UroporphyrinogenIII <=> 2 S-Adenosyl-homocysteine + H+ + Precorrin 2 (rxn02287; conditional)
NAD + Precorrin 2 <=> NADH + 2 H+ + Sirohydrochlorin (rxn02774; conditional)
Co2+ + Sirohydrochlorin <=> 2 H+ + Cobalt-precorrin 2 (rxn04045; conditional)
  requires: Sirohydrochlorin cobaltochelatase (EC 4.99.1.3) OR Sirohydrochlorin cobaltochelatase CbiK (EC 4.99.1.3)
O2 + 2 D-Urobilinogen <=> 2 H2O + 2 D-Urobilin (rxn00051; gapfilling)
2 H2O + NAD + 2 Vitamin B12r <=> NADH + 2 H+ + 2 Aquacobalamin (rxn00072; conditional)
NAD + 2 Cbl <=> NADH + 2 Vitamin B12r (rxn00074; conditional)
  requires: Cob(II)alamin reductase
NADPH + 2 H+ + 2 Aquacobalamin <=> 2 H2O + NADP + 2 Vitamin B12r (rxn00080; conditional)
Pyruvate + 5-Aminolevulinate <=> L-Alanine + 4,5-Dioxopentanoate (rxn01628; conditional)
5-Aminolevulinate <=> L-Glutamate1-semialdehyde (rxn01629; conditional)
  requires: Glutamate-1-semialdehyde aminotransferase (EC 5.4.3.8)
2 H+ + Siroheme <=> Sirohydrochlorin + Fe+2 (rxn02056; conditional)
  requires: Sirohydrochlorin ferrochelatase (EC 4.99.1.4)
O2 + 4 H+ + 4 Fe+2 <=> 2 H2O + 4 Fe+3 (rxn00056; conditional)
  requires: Ferroxidase (EC 1.16.3.1)
NADP + HCN + Cbl <=> NADPH + Dicopac (rxn02151; conditional)
Nicotinate ribonucleotide + Dimethylbenzimidazole <=> H+ + Niacin + alpha-Ribazole 5'-phosphate (rxn02897; conditional)
  requires: Nicotinate-nucleotide--dimethylbenzimidazole phosphoribosyltransferase (EC 2.4.2.21)
H2O + alpha-Ribazole 5'-phosphate => Phosphate + alpha-Ribazole (rxn03150; conditional)
  requires: Alpha-ribazole-5'-phosphate phosphatase (EC 3.1.3.73)
alpha-Ribazole + Adenosylcobinamide-GDP <=> 2 H+ + GMP + Calomide (rxn03538; conditional)
  requires: Cobalamin synthase
2 S-Adenosyl-L-methionine + Precorrin 6B <=> CO2 + 2 S-Adenosyl-homocysteine + 2 H+ + Precorrin 8 (rxn03491; conditional)
  requires: Cobalt-precorrin-6y C15-methyltransferase [decarboxylating] (EC 2.1.1.-) OR Cobalt-precorrin-6y C5-methyltransferase (EC 2.1.1.-)
2 H+ + Precorrin 8 <=> Hydrogenobyrinate (rxn03512; conditional)
  requires: Cobalt-precorrin-8x methylmutase (EC 5.4.1.2)
2 H2O + 2 ATP + 2 L-Glutamine + Hydrogenobyrinate <=> 2 ADP + 2 Phosphate + 2 L-Glutamate + 2 H+ + Hydrogenobyrinate diamide (rxn06887; conditional)
H2O + ATP + Co2+ + Hydrogenobyrinate diamide <=> ADP + Phosphate + 2 H+ + Cob(II)yrinate diamide (rxn03542; conditional)
  requires: Aerobic cobaltochelatase CobS subunit (EC 6.6.1.2) OR Aerobic cobaltochelatase CobT subunit (EC 6.6.1.2) OR cobaltochelatase (EC 6.6.1.2)
FMNH2 + 2 Cob(II)yrinate diamide <=> FMN + 3 H+ + 2 Cob(I)yrinate diamide (rxn11650; conditional)
  requires: 5,6-dimethylbenzimidazole synthase, flavin destructase family
ATP + 2 H+ + Cob(I)yrinate diamide <=> Triphosphate + Adenosyl cobyrinate diamide (rxn03535; conditional)
  requires: Cob(I)alamin adenosyltransferase PduO (EC 2.5.1.17) OR Cob(I)alamin adenosyltransferase (EC 2.5.1.17)
4 H2O + 4 ATP + 4 L-Glutamine + Adenosyl cobyrinate diamide <=> 4 ADP + 4 Phosphate + 4 L-Glutamate + 6 H+ + Adenosylcobyric acid (rxn03540; conditional)
  requires: Cobyric acid synthase
1-Aminopropan-2-ol + Adenosylcobyric acid <=> H2O + Adenosyl cobinamide (rxn03541; conditional)
  requires: Adenosylcobinamide amidohydrolase (EC 3.5.1.90)
ATP + Adenosyl cobinamide <=> ADP + H+ + Adenosyl cobinamide phosphate (rxn03536; conditional)
  requires: Adenosylcobinamide-phosphate guanylyltransferase (EC 2.7.7.62)
GTP + H+ + Adenosyl cobinamide phosphate <=> PPi + Adenosylcobinamide-GDP (rxn03537; conditional)
  requires: Adenosylcobinamide-phosphate guanylyltransferase (EC 2.7.7.62)
NADP + Precorrin 6B <=> NADPH + H+ + Precorrin 6A (rxn03492; conditional)
  requires: Cobalt-precorrin-6x reductase (EC 1.3.1.54)
S-Adenosyl-L-methionine + Cobalt-precorrin 3 <=> S-Adenosyl-homocysteine + H+ + Cobalt-precorrin 4 (rxn04047; conditional)
  requires: Cobalt-precorrin-3b C17-methyltransferase OR precorrin-3B C17-methyltransferase (EC 2.1.1.131)
S-Adenosyl-L-methionine + H+ + Cobalt-precorrin 4 <=> S-Adenosyl-homocysteine + Cobalt-precorrin 5 (rxn04048; conditional)
  requires: Cobalt-precorrin-4 C11-methyltransferase (EC 2.1.1.133)
H2O + Cobalt-precorrin 5 <=> Acetaldehyde + Cobalt-precorrin 5B (rxn07586; conditional)
  requires: Cobalamin biosynthesis protein CbiG
S-Adenosyl-L-methionine + Cobalt-precorrin 5B <=> S-Adenosyl-homocysteine + 2 H+ + Cobalt-precorrin 6 (rxn07587; conditional)
  requires: Cobalt-precorrin-6 synthase, anaerobic
NADPH + 2 H+ + Cobalt-precorrin 6 <=> NADP + Cobalt-precorrin 6B (rxn04050; conditional)
  requires: Cobalt-precorrin-6x reductase (EC 1.3.1.54)
O2 + 2 Urobilinogen <=> 2 H2O + 2 I-Urobilin (rxn04148; gapfilling)
O2 + 2 L-Urobilinogen <=> 2 H2O + 2 L-Urobilin (rxn04149; gapfilling)
ATP + L-Threonine => ADP + H+ + L-Threonine phosphate (rxn04386; conditional)
ATP + L-Threonine <=> ADP + H+ + L-Threonine phosphate (rxn04386; gapfilling)
H+ + L-Threonine phosphate => CO2 + (R)-1-Aminopropan-2-yl phosphate (rxn04385; conditional)
  requires: L-threonine 3-O-phosphate decarboxylase (EC 4.1.1.81)
ATP + (R)-1-Aminopropan-2-yl phosphate + Adenosylcobyric acid <=> ADP + Phosphate + H+ + Adenosyl cobinamide phosphate (rxn04384; conditional)
  requires: Adenosylcobinamide-phosphate synthase
ATP + H+ + Cobinamide <=> Triphosphate + Adenosyl cobinamide (rxn05029; conditional)
  requires: Cob(I)alamin adenosyltransferase PduO (EC 2.5.1.17) OR Cob(I)alamin adenosyltransferase (EC 2.5.1.17)
GTP + Adenosyl cobinamide <=> GDP + H+ + Adenosyl cobinamide phosphate (rxn04413; conditional)
  requires: Adenosylcobinamide-phosphate guanylyltransferase (EC 2.7.7.62)
S-Adenosyl-L-methionine + Cobalt-precorrin 6B <=> S-Adenosyl-homocysteine + H+ + Cobalt-precorrin 7 (rxn07588; conditional)
  requires: Cobalt-precorrin-6y C5-methyltransferase (EC 2.1.1.-)
S-Adenosyl-L-methionine + Cobalt-precorrin 7 <=> CO2 + S-Adenosyl-homocysteine + Cobalt-precorrin 8 (rxn07589; conditional)
  requires: Cobalt-precorrin-6y C15-methyltransferase [decarboxylating] (EC 2.1.1.-)
H+ + Cobalt-precorrin 8 <=> Cobyrinate (rxn04052; conditional)
  requires: Cobalt-precorrin-8x methylmutase (EC 5.4.1.2)
2 H2O + 2 ATP + 2 L-Glutamine + Cobyrinate <=> 2 ADP + 2 Phosphate + 2 L-Glutamate + 2 H+ + Cob(II)yrinate diamide (rxn06979; conditional)
  requires: Cobyrinic acid A,C-diamide synthase
ATP + L-Glutamate + tRNA-Glu => PPi + AMP + H+ + L-Glutamyl-tRNA-Glu (rxn06937; conditional)
  requires: Glutamyl-tRNA synthetase (EC 6.1.1.17)
NADPH + H+ + L-Glutamyl-tRNA-Glu <=> NADP + L-Glutamate1-semialdehyde + tRNA-Glu (rxn06591; conditional)
  requires: Glutamyl-tRNA reductase (EC 1.2.1.70)
(3Z)-Phycocyanobilin <=> (3Z)-Phycoerythrobilin (rxn11640; gapfilling)
H2O + Pheophorbide a <=> CO2 + Methanol + Pyropheophorbide a (rxn13971; conditional)
Protoporphyrin + Fe+2 <=> Heme + 2 H+ (rxn00224; conditional)
  requires: Ferrochelatase, protoheme ferro-lyase (EC 4.99.1.1)
H2O + Heme + Farnesyldiphosphate <=> PPi + hemeO (rxn05120; gapfilling)
H2O + Heme + Farnesyldiphosphate <=> PPi + hemeO (rxn05120; gapfilling)
Hydroxymethylbilane <=> H2O + UroporphyrinogenI (rxn02265; gapfilling)
4 H+ + UroporphyrinogenI <=> 4 CO2 + CoproporphyrinogenI (rxn03384; conditional)
  requires: Uroporphyrinogen III decarboxylase (EC 4.1.1.37)
4 H+ + UroporphyrinogenIII <=> 4 CO2 + CoproporphyrinogenIII (rxn02288; conditional)
  requires: Uroporphyrinogen III decarboxylase (EC 4.1.1.37)
O2 + 2 H+ + CoproporphyrinogenIII <=> 2 H2O + 2 CO2 + ProtoporphyrinogenIX (rxn02303; conditional)
  requires: Hypothetical radical SAM family enzyme in heat shock gene cluster, similarity with CPO of BS HemN-type OR Coproporphyrinogen III oxidase, aerobic (EC 1.3.3.3)
3 O2 + 2 ProtoporphyrinogenIX <=> 6 H2O + 2 Protoporphyrin (rxn02304; conditional)
  requires: Protoporphyrinogen IX oxidase, aerobic, HemY (EC 1.3.3.4)
H2O + ATP + Mg + Protoporphyrin <=> ADP + Phosphate + 3 H+ + Mg-protoporphyrin IX (rxn02733; conditional)
  requires: Protoporphyrin IX Mg-chelatase subunit I (EC 6.6.1.1) OR Protoporphyrin IX Mg-chelatase subunit H (EC 6.6.1.1) OR Protoporphyrin IX Mg-chelatase subunit D (EC 6.6.1.1) OR magnesium chelatase (EC 6.6.1.1)
S-Adenosyl-L-methionine + Mg-protoporphyrin IX <=> S-Adenosyl-homocysteine + Mg-Protoporphyrin IX 13-monomethyl ester (rxn02959; conditional)
  requires: Mg-protoporphyrin O-methyltransferase (EC 2.1.1.11)
NADPH + O2 + H+ + Mg-Protoporphyrin IX 13-monomethyl ester <=> H2O + NADP + 13(1)-Hydroxy-Mg-protoporphyrin IX 13-monomethyl ester (rxn04152; conditional)
  requires: Mg protoporphyrin IX monomethyl ester oxidative cyclase (aerobic) (EC 1.14.13.81)
NADPH + O2 + H+ + 13(1)-Hydroxy-Mg-protoporphyrin IX 13-monomethyl ester <=> 2 H2O + NADP + 13(1)-Oxo-Mg-protoporphyrin IX 13-monomethyl ester (rxn04153; conditional)
  requires: Mg protoporphyrin IX monomethyl ester oxidative cyclase (aerobic) (EC 1.14.13.81)
S-Adenosyl-L-methionine + Precorrin 2 <=> S-Adenosyl-homocysteine + H+ + Precorrin 3A (rxn02775; conditional)
  requires: Cobalt-precorrin-2 C20-methyltransferase (EC 2.1.1.130) OR precorrin-2 C20-methyltransferase (EC 2.1.1.130)
NADH + O2 + 2 H+ + Precorrin 3A <=> H2O + NAD + Precorrin 3B (rxn03532; conditional)
S-Adenosyl-L-methionine + Precorrin 3B <=> S-Adenosyl-homocysteine + 2 H+ + Precorrin 4 (rxn03513; conditional)
  requires: Cobalt-precorrin-3b C17-methyltransferase OR precorrin-3B C17-methyltransferase (EC 2.1.1.131)
S-Adenosyl-L-methionine + Precorrin 4 <=> S-Adenosyl-homocysteine + H+ + Precorrin 5 (rxn03514; conditional)
  requires: Cobalt-precorrin-4 C11-methyltransferase (EC 2.1.1.133)
H2O + S-Adenosyl-L-methionine + Precorrin 5 <=> S-Adenosyl-homocysteine + Acetate + 2 H+ + Precorrin 6A (rxn03534; conditional)
  requires: Precorrin-6A synthase (EC 2.1.1.152)
2 S-Adenosyl-L-methionine + CoproporphyrinogenIII <=> 2 CO2 + 2 L-Methionine + ProtoporphyrinogenIX + 2 5'-Deoxyadenosine (rxn04704; conditional)
  requires: Similar to coproporphyrinogen III oxidase, oxygen-independent (EC 1.3.99.22) OR Coproporphyrinogen III oxidase, oxygen-independent (EC 1.3.99.22)
ProtoporphyrinogenIX + 3 mql7 <=> Protoporphyrin + 3 Menaquinol (rxn16331; gapfilling)
ATP + 1-Aminopropan-2-ol + Adenosylcobyric acid <=> ADP + Phosphate + H+ + Adenosyl cobinamide (rxn05054; conditional)
  requires: Adenosylcobinamide-phosphate synthase
3 O2 + ProtoporphyrinogenIX <=> 3 H2O2 + Protoporphyrin (rxn20627; gapfilling)